Pathway figure: Neurodegenerative Pathways in Alzheimer’s Disease: A Review
Paper: Neurodegenerative Pathways in Alzheimer’s Disease: A Review. Anu Kunnath Ramachandran, et al. Curr Neuropharmacol. 2021 Apr 29;19(5):679-692. PMC8573750, F7

Caption: Relation of Wnt signaling pathway with AD.
